Pathway: dimethylallyl diphosphate biosynthesis
Organism: Chlamydia caviae (strain ATCC VR-813 / DSM 19441 / 03DC25 / GPIC) (Chlamydophila caviae)

Class: Isoprenoid biosynthesis

Sub-pathway: dimethylallyl diphosphate from (2E)-4-hydroxy-3-methylbutenyl diphosphate
Step 1 of 1: 4-hydroxy-3-methylbut-2-enyl diphosphate reductase, gene ispH (CCA_00744), UniProt Q822D9, EC 1.17.7.4
  isopentenyl diphosphate + 2 oxidized [2Fe-2S]-[ferredoxin] + H2O = (2E)-4-hydroxy-3-methylbut-2-enyl diphosphate + 2 reduced [2Fe-2S]-[ferredoxin] + 2 H(+) [RHEA:24488]
  dimethylallyl diphosphate + 2 oxidized [2Fe-2S]-[ferredoxin] + H2O = (2E)-4-hydroxy-3-methylbut-2-enyl diphosphate + 2 reduced [2Fe-2S]-[ferredoxin] + 2 H(+) [RHEA:24825]
  Cofactors: [4Fe-4S] cluster
  Evidence for the pathway: by sequence model
